Organism: Mus musculus

Receptors in cell-cell communication lists:
1. Il31ra (Interleukin-31 receptor subunit alpha): listed by Baccin 2020, Cain 2020, CellTalkDB, ConnectomeDB2025, NicheNet v1, OmniPath ligrecextra, Skelly 2018; inferred from the human pair; stimulation; Interleukin; secreted ligand; curators' verdict: not expressed; PMID 15184896, 21982586, 23331499, 15194700
2. Osmr (Oncostatin-M-specific receptor subunit beta): listed by Baccin 2020, Cain 2020, CellTalkDB, ConnectomeDB2025, NicheNet v1, Skelly 2018; inferred from the human pair; Interleukin; secreted ligand; curators' verdict: not expressed; PMID 15184896
3. G3X8V6: listed by OmniPath ligrecextra; stimulation; PMID 15184896, 16286453, 23331499, 15194700
4. Il31ra+Osmr: listed by CellChatDB v2; IL6 signalling; secreted signaling; KEGG: mmu04060

Ligand: Il31
Protein name: Interleukin-31